EC 2.7.11.20: elongation factor 2 kinase (BRENDA) (part 3 of 4)

Liao, Y.; Chu, H.P.; Hu, Z.; Merkin, J.J.; Chen, J.; Liu, Z.; Degenhardt, K.; White, E.; Ryazanov, A.G. Paradoxical roles of elongation factor-2 kinase in stem cell survival (2016), J. Biol. Chem., 291, 19545-19557.
Organisms: Mus musculus
Protein: Eef2k (O08796)
Natural substrates and products: ATP + [elongation factor 2] -> ADP + [elongation factor 2] phosphate
Cofactors: ATP
Metals and ions: Ca2+ (required); Mg2+ (required)
Activators (+): Calmodulin (required)
Function: malfunction (knockout of eEF2K protects mice from a lethal dose of whole-body ionizing radiation at 8 Gy by reducing apoptosis levels in both bone marrow and gastrointestinal tracts. eEF2K deficiency results in more severe damage to the gastrointestinal tract at 20 Gy with the increased mitotic cell death in small intestinal stem cells. Elevation of Akt/ERK activity as well as the reduction of p21 expression occur in Eef2k-/- cells Eef2k-/- mice display opposite sensitivities at low dose and high dose of ionizing radiation according to tissue and cell types, overview. Consistent with the role of eEF2K in apoptosis, cleaved caspase-3-positive and TUNEL-positive cells are reduced in Eef2k-deficient mice); physiological function (elongation factor-2 kinase (eEF2K), a protein kinase that suppresses protein synthesis during elongation phase, is a positive regulator of apoptosis both in vivo and in vitro. eEF2K is required for G2/M arrest induced by radiation to prevent mitotic catastrophe in a p53-independent manner in epithelial cells. eEF2K also provides a protective strategy to maintain genomic integrity by arresting cell cycle in response to stress. Protective versus pro-apoptotic roles of eEF2K depend on the type of cells: eEF2K is protective in highly proliferative cells, such as small intestinal stem cells and cancer cells, which are more susceptible to mitotic catastrophe. The dynamics of eEF2K activity in DNA damage response is distinct in different cell types and are related to cell proliferating status. eEF2K suppresses intestinal mitotic cell death in response to gamma-irradiation)
Source tissue: hematopoietic stem cell; ovary; skeletal muscle; small intestine
Names used: eEF2K; elongation factor-2 kinase

Kenney, J.W.; Genheden, M.; Moon, K.M.; Wang, X.; Foster, L.J.; Proud, C.G. Eukaryotic elongation factor 2 kinase regulates thesynthesis of microtubule-related proteins in neurons (2016), J. Neurochem., 136, 276-284.
Organisms: Mus musculus, Mus musculus C57/BL6J
Protein: Eef2k (O08796) [Mus musculus, Mus musculus C57/BL6J]
Natural substrates and products: ATP + [elongation factor 2] -> ADP + [elongation factor 2] phosphate (phosphorylation at Thr56) [Mus musculus, Mus musculus C57/BL6J]
Cofactors: ATP [Mus musculus]
Metals and ions: Ca2+ (required) [Mus musculus]; Mg2+ (required) [Mus musculus]
Activators (+): bicuculline (elevation of eEF2K activity with bicuculline, a GABA receptor antagonist) [Mus musculus]
Inhibitors (-): JAN-384 (a JAN-384 highly selective eEF2K inhibitor, comparison to inhibition of other protein kinases) [Mus musculus]; JAN-452 (slight inhibition) [Mus musculus]
IC50: 0.000005 mM for JAN-384 (pH and temperature not specified in the publication) [Mus musculus]; 0.03 mM for JAN-452 (pH and temperature not specified in the publication) [Mus musculus]
Function: malfunction (processes related to microtubules are particularly sensitive to eEF2K inhibition) [Mus musculus]; physiological function (eEF2K likely contributes to neuronal function by regulating the synthesis of microtubule-related proteins. Phosphorylation of elongation factor 2, EF2, results in slower elongation which then result in the increased synthesis of specific proteins. Expression levels of eEF2K targets with unaltered, enhanced, and reduced eEF2K enzyme activity, overview. Synthesis of MAP1B, ARC, and CAMKIIa is sensitive to eEF2K inhibition) [Mus musculus]
Localisation: microtubule [Mus musculus]
Source tissue: neuron (primary cortical neurons) [Mus musculus]
Names used: eEF2K [Mus musculus]; eukaryotic elongation factor 2 kinase [Mus musculus]

Moore, C.E.; Mikolajek, H.; Regufe da Mota, S.; Wang, X.; Kenney, J.W.; Werner, J.M.; Proud, C.G. Elongation factor 2 kinase is regulated by proline hydroxylation and protects cells during hypoxia (2015), Mol. Cell. Biol., 35, 1788-1804.
Organisms: Homo sapiens, Mus musculus
Protein: EEF2K (O00418) [Homo sapiens]; Eef2k (O08796) [Mus musculus]
Natural substrates and products: ATP + [elongation factor 2] -> ADP + [elongation factor 2] phosphate [Homo sapiens, Mus musculus]
Substrates and products: ATP + MH-1 peptide -> ADP + phosphorylated MH-1 peptide [Homo sapiens, Mus musculus]
Metals and ions: Ca2+ (required for maintaining the interaction with activator calmodulin) [Homo sapiens, Mus musculus]; Mg2+ (required) [Homo sapiens, Mus musculus]
Activators (+): Calmodulin (required, enzyme eEF2K interacts with calmodulin (CaM) through a binding site which lies almost immediately N terminal to its catalytic domain. Comparison of human and murine CaM-binding sites, overview. Hydroxylation of Pro98 impairs binding of eEF2K to calmodulin and its activation by calmodulin) [Homo sapiens, Mus musculus]; AMPK activates eEF2K via phosphorylation, which is not involved in enzyme activation in hypoxia conditions. Hypoxia or DMOG treatment enhance eEF2 phosphorylation without increasing the levels of the eEF2K protein. [Homo sapiens, Mus musculus]
Function: physiological function (transcription elongation is controlled by phosphorylation of eukaryotic elongation factor 2 (eEF2), which inhibits its activity and is catalyzed by eEF2 kinase (eEF2K), a calcium/calmodulin-dependent alpha-kinase. eEF2K activity is regulated through several signaling pathways linked, e.g., to nutrient availability. Hypoxia causes the activation of eEF2K and induces eEF2 phosphorylation. eEF2K is subject to hydroxylation on proline 96. Proline hydroxylation is catalyzed by proline hydroxylases, oxygen-dependent enzymes which are inactivated during hypoxia. Hypoxia-induced eEF2 phosphorylation requires eEF2K and is not catalyzed by AMPK, it does also not require signaling via AMPK or mTORC1. Pharmacological inhibition of proline hydroxylases, e.g. by DMOG treatment, also stimulates eEF2 phosphorylation. Pro96 lies in a universally conserved linker between the calmodulin-binding and catalytic domains of eEF2K. Its hydroxylation partially impairs the binding of calmodulin to eEF2K and markedly limits the calmodulin-stimulated activity of eEF2K. Neuronal cells depend on oxygen, and eEF2K helps to protect them from hypoxia. eEF2K is cytoprotective during hypoxia and other conditions of nutrient insufficiency, it aids the survival of neuronal cells during hypoxia and has a key role in helping cells withstand nutrient deficiency) [Mus musculus]; physiological function (transcription elongation is controlled by phosphorylation of eukaryotic elongation factor 2 (eEF2), which inhibits its activity and is catalyzed by eEF2 kinase (eEF2K), a calcium/calmodulin-dependent alpha-kinase. eEF2K activity is regulated through several signaling pathways linked, e.g., to nutrient availability. Hypoxia causes the activation of eEF2K and induces eEF2 phosphorylation. eEF2K is subject to hydroxylation on proline 98. Proline hydroxylation is catalyzed by proline hydroxylases, oxygen-dependent enzymes which are inactivated during hypoxia. Hypoxia-induced eEF2 phosphorylation requires eEF2K and is not catalyzed by AMPK, it does also not require signaling via AMPK or mTORC1. Pharmacological inhibition of proline hydroxylases, e.g. by DMOG treatment, also stimulates eEF2 phosphorylation. Pro98 lies in a universally conserved linker between the calmodulin-binding and catalytic domains of eEF2K. Its hydroxylation partially impairs the binding of calmodulin to eEF2K and markedly limits the calmodulin-stimulated activity of eEF2K. Neuronal cells depend on oxygen, and eEF2K helps to protect them from hypoxia. eEF2K is cytoprotective during hypoxia and other conditions of nutrient insufficiency, it aids the survival of neuronal cells during hypoxia and has a key role in helping cells withstand nutrient deficiency) [Homo sapiens]
Expression: the expression of the mRNA for EEF2K is probably regulated in multiple ways, e.g. downstream of AMPK, and in some settings by mTORC1 signaling and HIF1 [Homo sapiens, Mus musculus]
Source tissue: fibroblast (mouse embryonic fibroblasts, MEFs) [Mus musculus]; HCT-116 cell [Homo sapiens]; neuron (primary cultured cortical neurons) [Mus musculus]
Post-translational modification: phosphoprotein (AMPK activates eEF2K via phosphorylation. Inhibition of proline hydroxylases, e.g. by DMOG, induces the phosphorylation of eEF2 independently of altered mTORC1 or AMPK signaling) [Homo sapiens, Mus musculus]; side-chain modification (eEF2K is subject to hydroxylation on proline 98 catalyzed by proline hydroxylases) [Mus musculus]; side-chain modification (eEF2K is subject to hydroxylation on proline 98 catalyzed by proline hydroxylases. Hydroxylation of Pro98 impairs binding of eEF2K to calmodulin and its activation by calmodulin) [Homo sapiens]
Variants: D97A (site-directed mutagenesis) [Homo sapiens, Mus musculus]; P96A (site-directed mutagenesis) [Mus musculus]; P98A (site-directed mutagenesis) [Homo sapiens]; W99A (site-directed mutagenesis) [Homo sapiens, Mus musculus]; W99L (site-directed mutagenesis) [Homo sapiens, Mus musculus]
pH optimum: 7 (assay at) [Homo sapiens, Mus musculus]
Temperature optimum: 30 °C (assay at) [Homo sapiens, Mus musculus]
Cloning: recombinant overexpression of FLAG-tagged enzyme from pcDNA3.1 vector in HEK-293 cells, recombinant expression of GST-tagged wild-type and mutant eEF2K enzymes in Escherichia coli strain Rosetta(DE3)pLysS [Homo sapiens, Mus musculus]
Purification: recombinant GST-tagged wild-type and mutant eEF2K enzymes from Escherichia coli strain Rosetta(DE3)pLysS [Homo sapiens, Mus musculus]
Names used: eEF2 kinase [Homo sapiens, Mus musculus]; eEF2K [Homo sapiens, Mus musculus]; elongation factor 2 kinase [Homo sapiens, Mus musculus]

Cheng, Y.; Ren, X.; Yuan, Y.; Shan, Y.; Li, L.; Chen, X.; Zhang, L.; Takahashi, Y.; Yang, J.W.; Han, B.; Liao, J.; Li, Y.; Harvey, H.; Ryazanov, A.; Robertson, G.P.; Wan, G.; Liu, D.; Chen, A.F.; Tao, Y.; Yang, J.M. eEF-2 kinase is a critical regulator of Warburg effect through controlling PP2A-A synthesis (2016), Oncogene, 2016, 1-16.
Organisms: Homo sapiens
Protein: EEF2K (O00418)
Natural substrates and products: ATP + [elongation factor 2] -> ADP + [elongation factor 2] phosphate
Cofactors: ATP
Metals and ions: Ca2+ (required); Mg2+ (required)
Activators (+): Calmodulin (required)
Function: malfunction (knockdown of eEF-2K expression leads to a significant increase in phosphatase 2A-A (PP2A-A) protein synthesis and remarkable downregulation of c-Myc and pyruvate kinase M2 isoform, the key glycolytic enzyme transcriptionally activated by c-Myc. In addition, depletion of eEF-2K reduces the ability of the transformed cells to proliferate and enhance the sensitivity of tumor cells to chemotherapy both in vitro and in vivo. The glucose level is significantly higher in the conditioned medium of the cells with eEF-2K knockdown than that of the control cells. Activation of adenosine monophosphate-activated protein kinase, which increases phosphorylation of AMPK at Thr172, is observed in the cells subjected to silencing of eEF-2K expression. Downregulation of PKM2 mRNA and protein in the cells deficient in eEF-2K, but Overexpression of c-Myc reverses the eEF-2K-mediated downregulation of PKM2 mRNA expression. Silencing of eEF-2K expression blunts the hypoxia-stimulated glycolysis and reduces survival of hypoxic tumor cells. Phenotype, overview); physiological function (phosphorylation of eEF-2 by eEF-2K is an essential system in regulation of global protein synthesis. Cancer cells predominantly metabolize glucose by glycolysis to produce energy in order to meet their metabolic requirement, a phenomenon known as Warburg effect. Enzyme eEF-2 kinase is a critical regulator of Warburg effect through controlling synthesis of protein phosphatase 2A-A (PP2A-A), a key factor that facilitates the ubiquitin-proteasomal degradation of c-Myc protein. Eukaryotic elongation factor-2 kinase (eEF-2K) has a negative regulator of protein synthesis, has a critical role in promoting glycolysis in cancer cells. eEF-2K is required for the hypoxia-stimulated glycolysis and promotes survival of hypoxic tumor cells. Enzyme eEF-2K activates PKM2 through stabilizing c-Myc protein, MG132, a proteasome inhibitor, can rescue the downregulation of c-Myc in the cells with knockdown of eEF-2K expression. eEF-2K is supportive to growth and proliferation of tumor cells)
Source tissue: breast cancer cell; MCF-7 cell; MDA-MB-231 cell; MDA-MB-468 cell
Names used: calcium/calmodulin-dependent protein kinase III; eEF-2 kinase; EEF-2K; eukaryotic elongation factor 2 kinase; eukaryotic elongation factor-2 kinase

Lee, K.; Alphonse, S.; Piserchio, A.; Tavares, C.D.; Giles, D.H.; Wellmann, R.M.; Dalby, K.N.; Ghose, R. Structural basis for the recognition of eukaryotic elongation factor 2 kinase by calmodulin (2016), Structure, 24, 1441-1451.
Organisms: Homo sapiens
Protein: EEF2K (O00418)
Natural substrates and products: ATP + [elongation factor 2] -> ADP + [elongation factor 2] phosphate
Cofactors: ATP
Metals and ions: Ca2+ (required); Mg2+ (required)
Activators (+): Calmodulin (structural basis for the recognition of calmodulin by eukaryotic elongation factor 2 kinase, NMR spectrometric analysis, overview. The enzyme binds Ca2+-loaded CaM with high affinity largely through the CaM C lobe, but C-lobe-mediated interactions occur in a Ca2+-independent fashion. the lobe lacks bound calcium ions even under high calcium conditions. Conserved eEF-2K residue W85 anchors it to CaM by inserting into a deep hydrophobic cavity within the CaM C lobe. Mutation of residue W85 to S85 substantially weakens interactions between full-length eEF-2K and CaM in vitro and reduces eEF-2 phosphorylation in cells)
Function: evolution (eukaryotic elongation factor 2 kinase is a member of the atypical alpha-kinase family); malfunction (mutation of the hydrophobic CaM anchor on eEF-2K disrupts its cellular activity. Mutation of residue W85 to S85 substantially weakens interactions between full-length eEF-2K and CaM in vitro and reduces eEF-2 phosphorylation in cells); solution structure of the Ca2+-CaM-eEF-2KCBD complex, structure analysis, NMR spectrometric analysis, detailed overview; physiological function (eukaryotic elongation factor 2 kinase (eEF-2K) phosphorylates eEF-2 leading to a decrease in global protein synthesis)
Variants: W85S (site-directed mutagenesis, Mutation of residue W85 to S85 substantially weakens interactions between full-length eEF-2K and CaM in vitro and reduces eEF-2 phosphorylation in cells)
Cloning: recombinant coexpression of full-length human calmodulin (CaM), the predicted calmodulin-binding segment of human eEF-2K, residues 74-100 (eEF-2KCBD), and full-length eEF-2K
Purification: recombinant full-length human calmodulin (CaM), the predicted calmodulin-binding segment of human eEF-2K, residues 74-100 (eEF-2KCBD), and full-length eEF-2K
Names used: EEF-2K; eukaryotic elongation factor 2 kinase

Xiao, T.; Liu, R.; Proud, C.G.; Wang, M.W. A high-throughput screening assay for eukaryotic elongation factor 2 kinase inhibitors (2016), Acta Pharm. Sin. B, 6, 557-563 .
Organisms: Homo sapiens
Natural substrates and products: ATP + [elongation factor 2] -> ADP + [elongation factor 2] phosphate
Substrates and products: ATP + MH-1 peptide -> ADP + phosphorylated MH-1 peptide (the MH-1 peptide amino acid sequence is RKKFGESEKTKTKEFL)
Activators (+): Calmodulin
Inhibitors (-): 1,1'-(cyclopropane-1,1-diyldisulfonyl)bis(4-chlorobenzene); 2,6-diamino-4-(2-fluorophenyl)-4H-thiopyran-3,5-dicarbonitrile; 2-((3,5-dimethyl-4-hydroxyphenyl)-methylene)-4-cyclopentene-1,3-dione (TX-1918); 2-((3-cyano-4-(4-methoxyphenyl)pyridine-2-ylthio)-2-phenylacetic)acid; 3-amino-4-(furan-2-yl)-6,7,8,9,10,11-hexahydro-5H-cyclonona[b]thieno[3,2-e]pyridine-2-carboxamide; 3-phenyl-7-(pyrrolidin-1-yl)-2,3-dihydro-1H-inden-1-one; 3-[[(6-bromonaphthalen-1-yl)oxy]methyl]-1-methyl-4-phenylpiperidine; 4-benzyl-N-(2,4-difluorophenyl)-1,4-diazepane-1-carboxamide; 7-amino-1-cyclopropyl-3-ethyl-1,2,3,4-tetrahydro-2,4-dioxopyrido[2,3-d]pyrimidine-6-carboxamide (A-484954, highly selective inhibitor); A484954; N-dodecyl-N,N-dimethyl-9H-fluoren-9-aminium bromide; NH125 (i.e. 1-benzyl-3-acetyl-2-methylimidazolium iodide); rottlerin (i.e. 1-[6-[(3-acetyl-2,4,6-trihydroxy-5-methylphenyl)methyl]-5,7-dihydroxy-2,2-dimethyl-2H-1-benzopyran-8-yl]-3-phenyl-2-propen-1-one, mallotoxin); TS2 (i.e. 4-ethyl-4-hydroxy-2-p-tolyl-5,6-dihydro-4H-1,3-selenazine); TS4 (i.e. 4-hydroxy-6-isopropyl-4-methyl-2-p-tolyl-5,6-dihydro-4H-1,3-selenazine)
IC50: 0.000032 mM for 4-benzyl-N-(2,4-difluorophenyl)-1,4-diazepane-1-carboxamide (at 25°C, pH not specified in the publication); 0.000069 mM for 1,1'-(cyclopropane-1,1-diyldisulfonyl)bis(4-chlorobenzene) (at 25°C, pH not specified in the publication); 0.00017 mM for 3-amino-4-(furan-2-yl)-6,7,8,9,10,11-hexahydro-5H-cyclonona[b]thieno[3,2-e]pyridine-2-carboxamide (at 25°C, pH not specified in the publication); 0.00023 mM for 3-phenyl-7-(pyrrolidin-1-yl)-2,3-dihydro-1H-inden-1-one (at 25°C, pH not specified in the publication); 0.00023 mM for 7-amino-1-cyclopropyl-3-ethyl-1,2,3,4-tetrahydro-2,4-dioxopyrido[2,3-d]pyrimidine-6-carboxamide (at 25°C, pH not specified in the publication); 0.00023 mM for A484954 (at 25°C, pH not specified in the publication); 0.00044 mM for 2-((3,5-dimethyl-4-hydroxyphenyl)-methylene)-4-cyclopentene-1,3-dione (at 25°C, pH not specified in the publication); 0.01327 mM for N-dodecyl-N,N-dimethyl-9H-fluoren-9-aminium bromide (at 25°C, pH not specified in the publication); 0.0323 mM for 3-[[(6-bromonaphthalen-1-yl)oxy]methyl]-1-methyl-4-phenylpiperidine (at 25°C, pH not specified in the publication)
Source tissue: HCT-116 cell; MDA-MB-453 cell; NCI-H1299 cell
Cloning: expressed in Escherichia coli
Names used: eEF2K; eukaryotic elongation factor 2 kinase

Liu, R.; Proud, C.G. Eukaryotic elongation factor 2 kinase as a drug target in cancer, and in cardiovascular and neurodegenerative diseases (2016), Acta Pharmacol. Sin., 37, 285-294 .
Organisms: Homo sapiens
Protein: EEF2K (O00418)
Natural substrates and products: ATP + [eukaryotic elongation factor 2] -> ADP + [eukaryotic elongation factor 2] phosphate
Metals and ions: Ca2+ (activates)
Activators (+): Calmodulin; oxidized low-density lipoprotein
Inhibitors (-): 2,6-diamino-4-(2-fluorophenyl)-4H-thiopyran-3,5-dicarbonitrile; 2-((3-cyano-4-(4-methoxyphenyl)pyridine-2-ylthio)-2-phenylacetic)acid; 3-amino-4-(furan-2-yl)-6,7,8,9,10,11-hexahydro-5H-cyclonona[b]thieno[3,2-e]pyridine-2-carboxamide; A484954 (highly selective inhibitor, i.e. 7-amino-1-cyclopropyl-3-ethyl-1,2,3,4-tetrahydro-2,4-dioxopyrido[2,3-d]pyrimidine-6-carboxamide); NH125 (i.e. 1-benzyl-3-acetyl-2-methylimidazolium iodide); rottlerin (i.e. 1-[6-[(3-acetyl-2,4,6-trihydroxy-5-methylphenyl)methyl]-5,7-dihydroxy-2,2-dimethyl-2H-1-benzopyran-8-yl]-3-phenyl-2-propen-1-one, mallotoxin); TS2 (i.e. 4-ethyl-4-hydroxy-2-p-tolyl-5,6-dihydro-4H-1,3-selenazine); TS4 (i.e. 4-hydroxy-6-isopropyl-4-methyl-2-p-tolyl-5,6-dihydro-4H-1,3-selenazine); TX1918 (i.e. 2-((3,5-dimethyl-4-hydroxyphenyl)-methylene)-4-cyclopentene-1,3-dione)
Function: physiological function (the enzyme protects cancer cells against acidosis and impedes tumorigenesis)
Source tissue: carcinoma cell; colonic cancer cell; HCT-116 cell; Hep-G2 cell; HT-29 cell; MHCC97-L cell; neuron
Post-translational modification: phosphoprotein (the enzyme undergoes autophosphorylation, with a major site being Thr348. The phosphorylation of Thr348 enhances the enzyme activity by increasing its affinity for a (peptide) substrate and its intrinsic catalytic activity. The 70 kDa ribosomal protein S6 kinase phosphorylates the enzyme at Ser366, inactivating it. Ser78 of the enzyme is also phosphorylated in an mTORC1-dependent manner. This phosphorylation impairs calmodulin binding, and thus, the activation of the enzyme. The Ras/Raf/MEK/ERK pathway also makes direct inputs into the inactivation of the enzyme via direct phosphorylation of the enzyme by ERK (at Ser359). Enzyme phosphorylation increases during hypoxia)
Names used: eEF2 kinase; eEF2K; eukaryotic elongation factor 2 kinase

Yu, P.; Wang, H.Y.; Tian, M.; Li, A.X.; Chen, X.S.; Wang, X.L.; Zhang, Y.; Cheng, Y. Eukaryotic elongation factor-2 kinase regulates the cross-talk between autophagy and pyroptosis in doxorubicin-treated human melanoma cells in vitro (2019), Acta Pharmacol. Sin., 40, 1237-1244 .
Organisms: Homo sapiens
Protein: EEF2K (O00418)
Natural substrates and products: ATP + [eukaryotic elongation factor 2] -> ADP + [eukaryotic elongation factor 2] phosphate (eukaryotic elongation factor 2 is inactivated when it is phosphorylated on Thr56 by the enzyme)
Activators (+): Calmodulin
Function: malfunction (enzyme silencing blunts autophagic responses, but promotes doxorubicin-induced pyroptotic cell death in melanoma cells. Enzyme suppressionresults in inhibiting autophagy and augmenting pyroptosis, thus modulating the sensitivity of melanoma cells to doxorubicin); physiological function (the enzyme plays a the regulatory role of in pyroptosis in doxorubicin-treated human melanoma cells. The enzyme dictates the cross-talk between pyroptosis and autophagy in doxorubicin-treated human melanoma cells)
Expression: up-regulated (doxorubicin treatment activates the enzyme in the melanoma cells)
Source tissue: A-375 cell; melanoma cell; SK-MEL-28 cell; SK-MEL-5 cell
Names used: calmodulin-dependent protein kinase III; EEF-2K; eukaryotic elongation factor-2 kinase

Kameshima, S.; Okada, M.; Yamawaki, H. Eukaryotic elongation factor 2 (eEF2) kinase/eEF2 plays protective roles against glucose deprivation-induced cell death in H9c2 cardiomyoblasts (2019), Apoptosis, 24, 359-368 .
Organisms: Rattus norvegicus
Protein: Eef2k (P70531)
Natural substrates and products: ATP + [eukaryotic elongation factor 2] -> ADP + [eukaryotic elongation factor 2] phosphate
Function: malfunction (enzyme gene knockdown significantly augments glucose deprivation-induced cleavage of caspase-3 and apoptotic nuclear condensation. In contrast, enzyme gene knockdown significantly inhibits glucose deprivation-induced increase of microtubule-associated protein 1 light chain 3-II to -I ratio and autophagosome formation. Enzyme gene knockdown significantly inhibits GD-induced phosphorylation of adenosine monophosphate-activated protein kinase alpha and its downstream substrate, unc-51 like autophagy activating kinase 1); physiological function (the enzyme mediates the inhibition of cardiomyocyte death under glucose deprivation condition)
Source tissue: cardiomyoblast; H9c2 cell; heart
Names used: eEF2 kinase; eEF2K; eukaryotic elongation factor 2 kinase

Kameshima, S.; Okada, M.; Ikeda, S.; Watanabe, Y.; Yamawaki, H. Coordination of changes in expression and phosphorylation of eukaryotic elongation factor 2 (eEF2) and eEF2 kinase in hypertrophied cardiomyocytes (2016), Biochem. Biophys. Rep., 7, 218-224 .
Organisms: Mus musculus, Rattus norvegicus
Protein: Eef2k (O08796) [Mus musculus]; Eef2k (P70531) [Rattus norvegicus]
Natural substrates and products: ATP + [eukaryotic elongation factor 2] -> ADP + [eukaryotic elongation factor 2] phosphate [Mus musculus, Rattus norvegicus]
Metals and ions: Ca2+ (dependent on) [Mus musculus, Rattus norvegicus]
Activators (+): Calmodulin [Mus musculus, Rattus norvegicus]
Function: physiological function (cardiac hypertrophy may be regulated at least partly via enzyme-eukaryotic elongation factor 2 signaling pathway) [Mus musculus, Rattus norvegicus]
Source tissue: cardiac muscle fiber [Mus musculus, Rattus norvegicus]; heart [Mus musculus, Rattus norvegicus]
Post-translational modification: phosphoprotein (phosphorylation sites at Ser366 and Thr56) [Mus musculus, Rattus norvegicus]
Subunits: x * 82000, SDS-PAGE [Mus musculus, Rattus norvegicus]
Names used: eEF2 kinase [Mus musculus, Rattus norvegicus]; eEF2K [Mus musculus, Rattus norvegicus]; eukaryotic elongation factor 2 kinase [Mus musculus, Rattus norvegicus]

Will, N.; Piserchio, A.; Snyder, I.; Ferguson, S.B.; Giles, D.H.; Dalby, K.N.; Ghose, R. Structure of the C-terminal helical repeat domain of eukaryotic elongation factor 2 kinase (2016), Biochemistry, 55, 5377-5386 .
Organisms: Homo sapiens
Protein: EEF2K (O00418)
Natural substrates and products: ATP + [eukaryotic elongation factor 2] -> ADP + [eukaryotic elongation factor 2] phosphate
Metals and ions: Ca2+ (activates)
Activators (+): Calmodulin
Variants: E717A (the mutation in the C-terminal fragment of the enzyme reduces elongation factor 2 phosphorylation activity); Y712A (the mutation in the C-terminal fragment of the enzyme reduces elongation factor 2 phosphorylation activity); Y712A/Y713A (the mutations in the C-terminal fragment of the enzyme abolish elongation factor 2 phosphorylation activity); Y713A (the mutation in the C-terminal fragment of the enzyme reduces elongation factor 2 phosphorylation activity)
Cloning: wild type and mutants Y712A/Y713A and E717A of the C-terminal enzyme fragment eEF-2K627-725 are expressed in Escherichia coli BL21(DE3) cells
Purification: Ni-NTA column chromatography, and Superdex 75 gel filtration
Names used: EEF-2K; eukaryotic elongation factor 2 kinase

Wang, X.; Xie, J.; Proud, C.G. Eukaryotic elongation factor 2 kinase (eEF2K) in cancer (2017), Cancers (Basel), 9, 162 .
Organisms: Homo sapiens
Protein: EEF2K (O00418)
Natural substrates and products: ATP + [elongation factor 2] -> ADP + [elongation factor 2] phosphate
Metals and ions: Ca2+ (dependent on)
Activators (+): Calmodulin; the enzyme is activated under conditions of stress, such as energy depletion or nutrient deprivation, which can arise in poorly-vascularised tumours
Inhibitors (-): A-484954; the enzyme is not inhibited by staurosporine; NH125; rottlerin; TX-1918
Function: physiological function (In many types of tumour cells, and likely in more advanced solid tumours, the enzyme helps protect cells against nutrient depletion and other stresses by slowing down protein synthesis (thereby conserving resources) and/or altering the translation rates of specific mRNAs and thus the levels of the corresponding proteins. The enzyme aids the growth of solid tumours in vivo and aids cell migration. The enzyme is required for the resistance of tumors to caloric restriction-induced cell death. The enzyme plays a role in protecting breast cancer cells against endoplasmic reticulum stress, apparently by activating autophagy)
Expression: up-regulated (the enzyme is overexpressed in many tumours/cancers)
Source tissue: A-549 cell; breast cancer cell; breast epithelial cell; colonic cancer cell; colorectal cancer cell; glioma cell; HCT-116 cell; HT-29 cell; lung cancer cell; MCF-10A cell; MCF-7 cell; MDA-MB-468 cell
Post-translational modification: phosphoprotein (the enzyme autophosphorylates on Thr348. The enzyme is extensively regulated by phosphorylation. S6 kinase phosphorylates the enzyme on Ser366 and impairs its activation by Ca2+/calmodulin. Mammalian target of rapamycin complex 1 directly phosphorylates the enzyme on Ser78/Ser396 thereby negatively regulating the enzyme activity)
Names used: eEF2K; eukaryotic elongation factor 2 kinase

Moore, C.E.; Wang, X.; Xie, J.; Pickford, J.; Barron, J.; Regufe da Mota, S.; Versele, M.; Proud, C.G. Elongation factor 2 kinase promotes cell survival by inhibiting protein synthesis without inducing autophagy (2016), Cell. Signal., 28, 284-293 .
Organisms: Homo sapiens
Protein: EEF2K (O00418)
Natural substrates and products: ATP + [eukaryotic elongation factor 2] -> ADP + [eukaryotic elongation factor 2] phosphate
Inhibitors (-): JAN-452 (less potent inhibitor); JAN-849 (potent inhibitor)
Function: malfunction (inhibiting the enzyme or knocking down its expression renders cancer cells sensitive to death under nutrient-starved conditions); physiological function (the enzyme is cytoprotective for cells faced with glucose starvation. The enzyme promotes cell survival by inhibiting protein synthesis without inducing autophagy. The enzyme makes a substantial contribution to the cytoprotective effect of mammalian target of rapamycin complex 1 inhibition)
Source tissue: A-549 cell; HCT-116 cell
Names used: eEF2K; eukaryotic elongation factor 2 kinase

Pan, Z.; Chen, Y.; Liu, J.; Jiang, Q.; Yang, S.; Guo, L.; He, G. Design, synthesis, and biological evaluation of polo-like kinase 1/eukaryotic elongation factor 2 kinase (PLK1/EEF2K) dual inhibitors for regulating breast cancer cells apoptosis and autophagy (2018), Eur. J. Med. Chem., 144, 517-528 .
Organisms: Homo sapiens
Protein: EEF2K (O00418)
Natural substrates and products: ATP + [elongation factor 2] -> ADP + [elongation factor 2] phosphate (the enzyme phosphorylates elongation factor 2 at Ser56 and Thr58)
Inhibitors (-): (4-[[4-(1H-benzimidazol-5-ylamino)-5-(trifluoromethyl)pyrimidin-2-yl]amino]benzene-1,2-diyl)dicyanamide; 1-[3-[(5,6,7-trimethyl-2-phenyl-7H-cyclopenta[d]pyrimidin-4-yl)amino]propyl]pyrrolidin-2-one; 2-chloro-4-hydroxy-5-(3-phenoxyphenyl)-7,7a-dihydrothieno[2,3-b]pyridin-6(3aH)-one (21% inhibition at 0.05 mM); 3-([4-[(5-methoxy-2-methylphenyl)amino]pyrimidin-2-yl]amino)benzamide (36% inhibition at 0.05 mM); 3-[4-(pyridin-4-yl)-1,3-thiazol-2-yl]-3,4-dihydroquinazolin-2(1H)-one (48% inhibition at 0.05 mM); 4-(4-amino-2-methylphenyl)-N-methylpyridin-2-amine (75% inhibition at 0.05 mM); A-484954; N,N'-bis(2-methylphenyl)quinazoline-2,4-diamine; N-(2,6-dimethylphenyl)-N'-[4-[2-(ethylamino)pyridin-4-yl]-3-methoxyphenyl]urea; N-(2,6-dimethylphenyl)-N'-[4-[2-(ethylamino)pyridin-4-yl]-3-methylphenyl]urea (8.7% inhibition at 0.02 mM); N-(2-chlorophenyl)-N'-[4-[2-(ethylamino)pyridin-4-yl]-3-(trifluoromethyl)phenyl]urea (53.6% inhibition at 0.02 mM); N-(2-chlorophenyl)-N'-[4-[2-(ethylamino)pyridin-4-yl]-3-methoxyphenyl]urea (6.4% inhibition at 0.02 mM); N-(2-chlorophenyl)-N'-[4-[2-(ethylamino)pyridin-4-yl]-3-methylphenyl]urea (21.7% inhibition at 0.02 mM); N-(2-hydroxyethyl)-1-(4-[(E)-[(7-hydroxy-6H-[1,3]thiazolo[5,4-e]indol-8-yl)methylidene]amino]phenyl)methanesulfonamide; N-(3-chlorophenyl)-N'-[4-[2-(ethylamino)pyridin-4-yl]-3-(trifluoromethyl)phenyl]urea (82.7% inhibition at 0.02 mM); N-(3-chlorophenyl)-N'-[4-[2-(ethylamino)pyridin-4-yl]-3-fluorophenyl]urea (52.5% inhibition at 0.02 mM); N-(3-chlorophenyl)-N'-[4-[2-(ethylamino)pyridin-4-yl]-3-methoxyphenyl]urea (30.6% inhibition at 0.02 mM); N-(3-chlorophenyl)-N'-[4-[2-(ethylamino)pyridin-4-yl]-3-methylphenyl]urea (73.4% inhibition at 0.02 mM); N-(3-chlorophenyl)-N'-[4-[2-(propylamino)pyridin-4-yl]-3-(trifluoromethyl)phenyl]urea (38.2% inhibition at 0.02 mM); N-(3-chlorophenyl)-N'-[4-[2-[(cyclopropylmethyl)amino]pyridin-4-yl]-3-(trifluoromethyl)phenyl]urea (27.8% inhibition at 0.02 mM); N-[3,5-bis(trifluoromethyl)phenyl]-N'-[4-[2-(ethylamino)pyridin-4-yl]-3-(trifluoromethyl)phenyl]urea (37.2% inhibition at 0.02 mM); N-[4-([4-(azetidin-1-yl)-6-[(3-methyl-1H-pyrazol-5-yl)amino]pyrimidin-2-yl]sulfanyl)phenyl]propanamide; N-[4-[2-(ethylamino)pyridin-4-yl]-3-(trifluoromethyl)phenyl]-N'-(4-methoxyphenyl)urea (51.3% inhibition at 0.02 mM); N-[4-[2-(ethylamino)pyridin-4-yl]-3-(trifluoromethyl)phenyl]-N'-(4-methylphenyl)urea (37.9% inhibition at 0.02 mM); N-[4-[2-(ethylamino)pyridin-4-yl]-3-(trifluoromethyl)phenyl]-N'-[4-(naphthalen-2-yl)phenyl]urea (44% inhibition at 0.02 mM); N-[4-[2-(ethylamino)pyridin-4-yl]-3-(trifluoromethyl)phenyl]-N'-[4-(trifluoromethyl)phenyl]urea (76.3% inhibition at 0.02 mM); N-[4-[2-(ethylamino)pyridin-4-yl]-3-fluorophenyl]-N'-(4-methoxyphenyl)urea (34.4% inhibition at 0.02 mM); N-[4-[2-(ethylamino)pyridin-4-yl]-3-fluorophenyl]-N'-[4-(trifluoromethyl)phenyl]urea (41.2% inhibition at 0.02 mM); N-[4-[2-(ethylamino)pyridin-4-yl]-3-methoxyphenyl]-N'-(4-methoxyphenyl)urea (9.0% inhibition at 0.02 mM); N-[4-[2-(ethylamino)pyridin-4-yl]-3-methoxyphenyl]-N'-[4-(trifluoromethyl)phenyl]urea (34.6% inhibition at 0.02 mM); N-[4-[2-(ethylamino)pyridin-4-yl]-3-methylphenyl]-N'-(4-methoxyphenyl)urea (33.4% inhibition at 0.02 mM); N-[4-[2-(ethylamino)pyridin-4-yl]-3-methylphenyl]-N'-(4-methylphenyl)urea (35.4% inhibition at 0.02 mM); N-[4-[2-(ethylamino)pyridin-4-yl]-3-methylphenyl]-N'-[4-(naphthalen-2-yl)phenyl]urea; N-[4-[2-(ethylamino)pyridin-4-yl]-3-methylphenyl]-N'-[4-(trifluoromethyl)phenyl]urea (55.3% inhibition at 0.02 mM); N-[4-[2-(propylamino)pyridin-4-yl]-3-(trifluoromethyl)phenyl]-N'-[4-(trifluoromethyl)phenyl]urea (33.3% inhibition at 0.02 mM); N-[4-[2-[(cyclopropylmethyl)amino]pyridin-4-yl]-3-(trifluoromethyl)phenyl]-N'-[4-(trifluoromethyl)phenyl]urea (15.1% inhibition at 0.02 mM); N2,N2-dimethyl-6-[[(2-phenoxyethyl)amino]methyl]-N4-[(1S)-1-phenylethyl]-1,3,5-triazine-2,4-diamine; NH125 (1-benzyl-3-cetyl-2-methylimidazolium iodide); rottlerin
Source tissue: breast cancer cell; BT-483 cell; MCF-7 cell
Names used: calcium/calmodulin-dependent protein kinase-III; CaMK-III; eEF2K; eukaryotic elongation factor 2 kinase